1-(9Z-octadecenoyl)-2-(9Z, 12Z-octadecadienoyl)-sn-glycero-3-phosphate (cpd25127) in ModelSEED biochemistry

formula C39H69O8P, charge -2, mass 698.0; SMILES CCCCC/C=C\C/C=C\CCCCCCCC(=O)O[C@H](COC(=O)CCCCCCC/C=C\CCCCCCCC)COP(=O)([O-])[O-]; InChIKey MVSJLGUSXDKOAR-PKJIHPHSSA-L

Synonyms: (2R)-2-[(9Z,12Z)-octadeca-9,12-dienoyloxy]-3-[(9Z)-octadec-9-enoyloxy]propyl phosphate; 1-(9Z)-octadecenoyl-2-(9Z,12Z)-octadecadienoyl-sn-glycero-3-phosphate; 1-(9Z)-octadecenoyl-2-(9Z,12Z)-octadecadienoyl-sn-glycero-3-phosphate(2-); 1-18:1-2-18:2-phosphatidate; 1-18:1-2-18:2-phosphatidic acid; 1-C18:1(omega-9)-2-C18:2(omega-6)-phosphatidate; 18:1-18:2-PA

MetaCyc CPD-8270; ChEBI 74563

Formed in:
- H2O [inside] + ATP [inside] + 1-(9Z-octadecenoyl)-2-(9Z, 12Z-octadecadienoyl)-sn-glycero-3-phosphate [inside] => ADP [inside] + Phosphate [inside] + H+ [inside] + 1-(9Z-octadecenoyl)-2-(9Z, 12Z-octadecadienoyl)-sn-glycero-3-phosphate [outside] (rxn18234, EC 3.6.3.1)
- 1-Acyl-sn-glycerol 3-phosphate + Linoleoyl-CoA <=> CoA + 1-(9Z-octadecenoyl)-2-(9Z, 12Z-octadecadienoyl)-sn-glycero-3-phosphate (rxn50621)
- 1-Acyl-sn-glycerol 3-phosphate + 1-16:0-2-18:2-phosphatidylcholine <=> 1-Palmitoylglycerophosphocholine + 1-(9Z-octadecenoyl)-2-(9Z, 12Z-octadecadienoyl)-sn-glycero-3-phosphate (rxn55773)
- 1-Acyl-sn-glycerol 3-phosphate + 1-hexadecanoyl-2-(9Z,12Z-octadecadienoyl)-sn-glycero-3-phospho-(1'-sn-glycerol) <=> 1-(9Z-octadecenoyl)-2-(9Z, 12Z-octadecadienoyl)-sn-glycero-3-phosphate + 1-acyl-sn-glycero-3-phosphoglycerol (n-C16:0) (rxn56387)